Caption: Schematic presentation of the metabolic pathway of 2-DOI and its analogs and the effect of the genes knockout of pgi1 and zwf1. Inactivation of Pgi1 reduce dramatically the production of 2-DOI from fructose.
Paper: Metabolically engineered recombinant Saccharomyces cerevisiae for the production of 2-Deoxy-scyllo-inosose (2-DOI). Ahmed J. Al-Fahad, et al. Metab Eng Commun. 2020 Dec;11:e00134. PMC7348060, F3
Pathway figure: Schematic presentation of the metabolic pathway of 2-DOI and its analogs and the effect of the genes knockout of pgi1 and zwf1
